iSFxv_1172: Translation
Organism: Shigella flexneri 2002017
1 reaction and 1 gene.

reaction | equation | compartment | EC | gene rule | PMID
Pseudouridylate synthase | 2 H+ + Alpha-D-Ribose 5-phosphate + Uracil => H2O + Pseudouridine 5 phosphate C9H11N2O9P | cytosol | - | rluD | -